acinetobactin biosynthetic gene cluster from Acinetobacter baumannii (MIBiG BGC0000294)

Organism: Acinetobacter baumannii (NCBI taxon 470)
Biosynthetic class: NRPS, Type I
Locus: AB101202.1, positions 3950-30424
Annotation: completeness unknown, quality questionable.

Compounds
- acinetobactin: C16H18N4O5, 346.1277 Da; SMILES CC1OC(=NC1C(=O)N(O)CCC1=CNC=N1)C1=CC=CC(O)=C1O; bioactivity: siderophore; database ids npatlas:NPA018669, pubchem:5492097

Genes, in cluster order
- bauF (BAC87896.1): probable acinetobactin utilization protein. predicted role: other
- basA (BAC87897.1): probable acinetobactin biosynthesis protein. predicted role: biosynthetic, additional; domain order AMP-binding
- basB (BAC87898.1): probable acinetobactin biosynthesis protein. predicted role: biosynthetic, additional; domain order PCP - Condensation_LCL
- bauD (BAC87899.1): probable ferric acinetobactin transport system permease protein. predicted role: transport
- bauC (BAC87900.1): probable ferric acinetobactin transport system permease protein. predicted role: transport
- bauE (BAC87901.1): probable ferric acinetobactin transport system ATP-binding protein. predicted role: transport
- bauB (BAC87902.1): probable ferric acinetobactin binding protein. predicted role: transport
- bauA (BAC87903.1): probable ferric acinetobactin receptor. predicted role: transport
- basC (BAC87904.1): probable acinetobactin biosynthesis protein. predicted role: biosynthetic, additional
- basD (BAC87905.1): probable acinetobactin biosynthesis protein. predicted role: biosynthetic; domain order Heterocyclization - Heterocyclization
- basE (BAC87906.1): probable acinetobactin biosynthesis protein. predicted role: biosynthetic, additional; domain order AMP-binding
- basF (BAC87907.1): probable acinetobactin biosynthesis protein. predicted role: biosynthetic, additional; domain order PP-binding
- BAC87908.1: probable acinetobactin biosynthesis protein. predicted role: biosynthetic, additional; domain order Aminotran_1_2
- barA (BAC87909.1): probable ABC transporter. predicted role: transport
- barB (BAC87910.1): probable ABC transporter. predicted role: transport
- basH (BAC87911.1): probable acinetobactin biosynthesis protein. predicted role: biosynthetic, additional; domain order Thioesterase
- basI (BAC87912.1): probable acinetobactin biosynthesis protein. predicted role: biosynthetic, additional
- basJ (BAC87913.1): probable acinetobactin biosynthesis protein. predicted role: biosynthetic; domains EntC

References: PMID 15289555